Mathematical modelling of calcium wave propagation in mammalian airway epithelium: evidence for regenerative ATP release (CellML model, repository ModelEngineering/ExplorerSB)

Publication: PMID 19700517

This CellML model runs in both COR and OpenCell to replicate the results from the original published model. The units have been checked and they balance. We'd like to thank the original model author Nic Warren for taking the time to develop the CellML version of his model.
ABSTRACT: Airway epithelium has been shown to exhibit intracellular calcium waves after mechanical stimulation. Two classes of mechanism have been proposed to explain calcium wave propagation: diffusion through gap junctions of the intracellular messenger inositol 1,4,5-trisphosphate (IP3), and diffusion of paracrine extracellular messengers such as ATP. We have used single cell recordings of airway epithelium to parametreize a model of an airway epithelial cell. This was then incorporated into a spatial model of a cell culture where both mechanisms for calcium wave propagation are possible. It is shown that a decreasing return on the radius of Ca2+ wave propagation is achieved as the amount of ATP released from the stimulated cell increases. It is therefore shown that for a Ca2+ wave to propagate large distances, a significant fraction of the intracellular ATP pool would be required to be released. Further to this, the radial distribution of maximal calcium response from the stimulated cell does not produce the same flat profile of maximal calcium response seen in experiential studies. This suggests that an additional mechanism is important in Ca2+ wave propagation, such as regenerative release of ATP from cells downstream of the stimulated cell.
The original paper reference is cited below:
Mathematical modelling of calcium wave propagation in mammalian airway epithelium: evidence for regenerative ATP release, N.J. Warren, M.H. Tawhai and E.J. Crampin, 2010, Experimental Physiology 95, 232-249. PubMed ID: 19700517

Component volume_i
  values: volume_i0 = 1450 volume
  volume_i = volume_i0
Component volume_er
  values: gamma = 4.9
  volume_er = volume_i / gamma
Component volumeCa_i
  values: volumeCa_i = 75.8336 microMVolume
  d(volumeCa_i)/dtime = Jipt + Jryr + Jer - Jserca + Jin - Jpm
Component Ca_i
  Ca_i = volumeCa_i / volume_i
Component volumeCa_er
  values: volumeCa_er = 1199.74 microMVolume
  d(volumeCa_er)/dtime = -(Jipt + Jryr + Jer - Jserca)
Component Ca_er
  Ca_er = volumeCa_er / volume_er
Component volume_iIP3
  values: volume_iIP3 = -3.28287e-93 microMVolume
  d(volume_iIP3)/dtime = (J_ip3P - J_ip3D) * volume_i
Component IP3
  IP3 = volume_iIP3 / volume_i
Component PIP2
  values: PIP2 = 1, PIP2_Total = 5 microM
  d(PIP2)/dtime = J_ip3R * IPX - J_ip3P / PIP2_Total
Component IPX
  values: PIP2_Total = 25 microM
  IPX = 1 - IP3 / PIP2_Total - PIP2
Component J_ip3R
  values: J_ip3R0 = 10 per sec
  J_ip3R = J_ip3R0
Component receptor
  values: ATP_e = 0 microM, MechanicalStimulation = 0, V_mech0 = 1, C_1 = 2.6 microMpersec, C_2 = 0.02 microM, C_3 = 2.3 microMpersec, C_4 = 10 microM, V_ATP = 0.001 microMpersec, K_ATP = 0.0001 microM
  V_mech = {V_mech0 if time > 10 and time < 25 and MechanicalStimulation > 0; otherwise 0}
  V_IP3 = C_1 * ATP_e / (C_2 + ATP_e) + C_3 * ATP_e^2 / (C_4^2 + ATP_e^2)
  d(ATP_e)/dtime = (-V_ATP) * ATP_e / (K_ATP + ATP_e)
Component J_ip3P
  J_ip3P = V_IP3 * PIP2
Component J_ip3D
  values: Beta_1 = 0 microMpersec, Beta_2 = 36 microMpersec, K_rc = 0.3 microM, K_IP3 = 0.01 microM
  F_Ca = Ca_i / (K_rc + Ca_i)
  J_ip3D = (Beta_1 + Beta_2 * F_Ca^2) * IP3 / (K_IP3 + IP3)
Component Jipt
  values: Jipt0 = 28 per sec
  Pipt = O^4
  Jipt = Jipt0 * volume_i0 * Pipt * (Ca_er - Ca_i)
Component Jryr
  values: Ka = 0.372242 microM, Kb = 0.636005 microM, Kc = 0.0571428, Jryr0 = 0 per sec
  W_inf = (1 + (Ka / Ca_i)^4 + (Ca_i / Kb)^3) / (1 + 1 / Kc + (Ca_i / Kb)^3 + (Ka / Ca_i)^4)
  Pryr = W_inf * (1 + (Ka / Ca_i)^4 + (Ca_i / Kb)^3) / (1 + 1 / Kc + (Ca_i / Kb)^3 + (Ka / Ca_i)^4)
  Jryr = Jryr0 * volume_i0 * (Ca_er - Ca_i)
Component Jer
  values: Jer0 = 0.0035 per sec
  Jer = Jer0 * volume_i0 * (Ca_er - Ca_i)
Component Jserca
  values: Vserca = 0.09 microM2persec, Kserca = 0.04 microM
  Jserca = volume_i0 * Vserca * Ca_i^2 / (Kserca^2 + Ca_i^2) * 1 / Ca_er
Component Jin
  values: Vm = -39 milliV, R = 8314 millijoule per mole kelvin, T = 310 kelvin, F = 96485 coulomb per mole, z_Ca = 2, Ca_ext = 1300 microM, P_pm_1 = 0.6 conductancepervolume, P_pm_2 = 28 conductancepervolume
  V_Ca = R * T / (z_Ca * F) * ln(Ca_ext / Ca_i)
  Iin_1 = volume_i0 * P_pm_1 * (V_Ca - Vm)
  Iin_2 = volume_i0 * P_pm_2 * V_mech * (V_Ca - Vm)
  Jin_1 = Iin_1 / (z_Ca * F)
  Jin_2 = Iin_2 / (z_Ca * F)
  Jin = Jin_1 + Jin_2
Component Jpm
  values: Vpm = 0.072 microMpersec, Kpm = 0.6 microM
  Jpm = Vpm * volume_i0 * Ca_i^2 / (Kpm^2 + Ca_i^2)
Component O
  values: O = -2.42014e-89
  d(O)/dtime = k1 * IP3 * S - (k1_ * O + k2 * O)
  S = 1 - (O + I1 + I2)
Component I1
  values: I1 = 2.24343e-81
  d(I1)/dtime = k2 * O - (k3 + k4) * I1
Component I2
  values: I2 = 1.01277e-40
  d(I2)/dtime = k4 * I1 - k5 * I2
Component constants
  values: k1_ = 0.88 first order rate constant, k2 = 0.5 first order rate constant, k3 = 0.5 first order rate constant, k5 = 0.02 first order rate constant, alpha_1 = 40 per secmicroM, beta_1 = 0.8 microM, alpha_4 = 0.06 first order rate constant, beta_4 = 0.01 microM
  k1 = alpha_1 * Ca_i^3 / (beta_1^3 + Ca_i^3)
  k4 = alpha_4 * IP3 / (beta_4 + IP3)